Relations between molecules in a Homo sapiens pathway from INOH.
The pairs below are inferred automatically from reactions and complexes. Any citations are for those, not for the pair itself. Where INOH names a whole class, such as kinases, every member is listed, tested or not.

GTP affects BRAF [PMID 1386920, 7758431, 8073291, 8601312, 9560161, 10976102 and 27 more]; RAF1 [PMID 1386920, 1639773, 1708096, 1990291, 1996324, 7758431 and 48 more].
ARHGEF6 changes the state of CDC42 [PMID 1429634, 1439791, 1956381, 7479768, 7721814, 7753201 and 132 more]; RAC1 [PMID 7479768, 7627555, 7721814, 7753201, 7980444, 8276860 and 203 more]; RHOA [PMID 8276860, 8810315, 9308960, 10446041, 12101119, 12220504 and 4 more].
DOCK1 changes the state of CDC42 [PMID 10446041, 11817894, 15179030, 15788770]; RAC1 [PMID 7479768, 7627555, 7721814, 7753201, 7980444, 8276860 and 206 more]; RHOA [PMID 10446041, 15179030].
Each of DOCK10, DOCK9 changes the state of CDC42 [PMID 1429634, 1439791, 1956381, 7479768, 7721814, 7753201 and 121 more]; RAC1 [PMID 7479768, 7721814, 7753201, 8643598, 8810315, 8990121 and 111 more]; RHOA [PMID 10446041, 15179030].
DOCK2 changes the state of CDC42 [PMID 10446041, 15179030]; RAC1 [PMID 7479768, 7721814, 7753201, 7980444, 8276860, 8297393 and 162 more]; RHOA [PMID 7479768, 7721814, 7753201, 8643598, 8810315, 8994827 and 71 more].
Each of DOCK3, DOCK4, DOCK5 changes the state of CDC42, RHOA [PMID 10446041, 15179030]; RAC1 [PMID 7479768, 7721814, 7753201, 8643598, 8810315, 8990121 and 111 more].
DOCK6 changes the state of CDC42 [PMID 1429634, 1439791, 1956381, 7479768, 7721814, 7753201 and 121 more]; RAC1 [PMID 7479768, 7721814, 7753201, 7980444, 8276860, 8297393 and 162 more]; RHOA [PMID 10446041, 15179030].
Each of DOCK7, DOCK8 changes the state of CDC42 [PMID 7479768, 7721814, 7753201, 8643598, 8810315, 8994827 and 84 more]; RAC1 [PMID 7479768, 7721814, 7753201, 8643598, 8810315, 8990121 and 111 more]; RHOA [PMID 10446041, 15179030].
FYN changes the state of SHC1 [PMID 1374684, 1381348, 1708307, 2466336, 2833705, 7543144 and 141 more].
HRAS changes the state of RAF1 [PMID 1386920, 1639773, 1708096, 1990291, 1996324, 7758431 and 49 more].
Each of KRAS, NRAS changes the state of RAF1 [PMID 1386920, 1639773, 1708096, 1990291, 1996324, 7758431 and 45 more].
LCK changes the state of PTK2 [PMID 1883394, 8125934, 9846481, 10446041, 10583594, 10677043 and 17 more].
MCF2 changes the state of CDC42 [PMID 1429634, 1439791, 1956381, 7479768, 7721814, 7753201 and 121 more]; RAC1 [PMID 7479768, 7721814, 7753201, 7980444, 8276860, 8297393 and 163 more]; RHOA [PMID 1907371, 7479768, 7721814, 7753201, 8276860, 8297393 and 111 more].
RAP1A changes the state of BRAF [PMID 1386920, 9247123, 9560161, 10976102, 11278445, 11752597 and 6 more].
RAP1B changes the state of BRAF [PMID 1386920, 9247123, 9560161, 10976102, 11278445, 11752597 and 5 more].
RAPGEF1 changes the state of RAP1A [PMID 9560161, 10657627, 10753869, 10976102, 11114738, 11124936 and 21 more]; RAP1B [PMID 10657627, 10753869, 10976102, 11114738, 11278445, 11466412 and 19 more].
SOS1 changes the state of HRAS [PMID 1371879, 1377053, 1379346, 1460037, 1532814, 1549362 and 261 more]; KRAS [PMID 1371879, 1377053, 1460037, 1532814, 1569084, 1604323 and 153 more]; NRAS [PMID 1371879, 1377053, 1460037, 1532814, 1569084, 1604323 and 150 more].
SOS2 changes the state of HRAS [PMID 7513258, 7629138, 7731718, 8387483, 8479541, 8490966 and 25 more]; KRAS, NRAS [PMID 10446041, 11399424, 12461567, 15082862, 15110798, 15179030 and 10 more].
SRC changes the state of BCAR1 [PMID 8621540, 10446041, 10753828, 11257116, 11369622, 11604500 and 36 more]; PTK2 [PMID 7529876, 7597091, 8051157, 8824286, 9388267, 9706149 and 352 more].
VAV1 changes the state of CDC42 [PMID 8805223, 8990121, 9032261, 9799231, 10446041, 11950933 and 9 more]; RAC1 [PMID 1372019, 1374684, 1381348, 1652056, 2466336, 2833705 and 385 more]; RHOA [PMID 1372019, 1374684, 1381348, 1907371, 2466336, 2833705 and 242 more].
FYN controls phosphorylation of BCAR1, PTK2 [PMID 10446041, 10753828, 11369622, 12590707, 15179030, 15728464]; SHC1, SHC2, SHC3 [PMID 9741627, 10446041, 15179030].
LCK controls phosphorylation of BCAR1, PTK2 [PMID 10446041, 10753828, 11369622, 12590707, 15179030, 15728464].
SRC controls phosphorylation of BCAR1 [PMID 10446041, 10753828, 11257116, 11369622, 12590707, 12601080 and 29 more]; PTK2 [PMID 7529876, 7597091, 8051157, 8824286, 9748249, 10446041 and 336 more].
Found in complexes with one another: ACAN, ACTB, AGRN, BCAN, BCAR1, BGN, CD44, COL10A1, COL11A1, COL11A2, COL12A1, COL15A1, COL16A1, COL18A1, COL19A1, COL1A1, COL1A2, COL2A1, COL3A1, COL4A1, COL4A2, COL4A3, COL4A4, COL4A5, COL4A6, COL5A1, COL5A2, COL6A1, COL6A2, COL7A1, COL8A1, COL8A2, COL9A1, COL9A2, COL9A3, DCN, ELN, FN1, FYN, GPC1, GPC4, HSPG2, ITGA1, ITGA10, ITGA11, ITGA2, ITGA2B, ITGA3, ITGA4, ITGA5, ITGA6, ITGA7, ITGA8, ITGA9, ITGAD, ITGAE, ITGAL, ITGAM, ITGAV, ITGAX, ITGB1, ITGB2, ITGB3, ITGB4, ITGB5, ITGB6, ITGB7, ITGB8, KERA, LAMB3, LAMC2, LUM, NCAN, PTK2, PXN, SDC1, SDC2, SDC3, SDC4, SMC3, TLN1, TNC, TNXB, VCAN, VCL [PMID 1694173, 1916105, 2138612, 2478219, 2649503, 3546305 and 91 more].
Found in complexes with one another: ACAN, ACTB, AGRN, BCAN, BCAR1, BGN, CD44, COL10A1, COL11A1, COL11A2, COL12A1, COL15A1, COL16A1, COL18A1, COL19A1, COL1A1, COL1A2, COL2A1, COL3A1, COL4A1, COL4A2, COL4A3, COL4A4, COL4A5, COL4A6, COL5A1, COL5A2, COL6A1, COL6A2, COL7A1, COL8A1, COL8A2, COL9A1, COL9A2, COL9A3, DCN, ELN, FN1, GPC1, GPC4, HSPG2, ITGA1, ITGA10, ITGA11, ITGA2, ITGA2B, ITGA3, ITGA4, ITGA5, ITGA6, ITGA7, ITGA8, ITGA9, ITGAD, ITGAE, ITGAL, ITGAM, ITGAV, ITGAX, ITGB1, ITGB2, ITGB3, ITGB4, ITGB5, ITGB6, ITGB7, ITGB8, KERA, LAMB3, LAMC2, LCK, LUM, NCAN, PTK2, PXN, SDC1, SDC2, SDC3, SDC4, SMC3, TLN2, TNC, TNXB, VCAN, VCL.
Found in complexes with one another: ACAN, ACTB, AGRN, BCAN, BCAR1, BGN, CD44, COL10A1, COL11A1, COL11A2, COL12A1, COL15A1, COL16A1, COL18A1, COL19A1, COL1A1, COL1A2, COL2A1, COL3A1, COL4A1, COL4A2, COL4A3, COL4A4, COL4A5, COL4A6, COL5A1, COL5A2, COL6A1, COL6A2, COL7A1, COL8A1, COL8A2, COL9A1, COL9A2, COL9A3, DCN, ELN, FN1, GPC1, GPC4, HSPG2, ITGA1, ITGA10, ITGA11, ITGA2, ITGA2B, ITGA3, ITGA4, ITGA5, ITGA6, ITGA7, ITGA8, ITGA9, ITGAD, ITGAE, ITGAL, ITGAM, ITGAV, ITGAX, ITGB1, ITGB2, ITGB3, ITGB4, ITGB5, ITGB6, ITGB7, ITGB8, KERA, LAMB3, LAMC2, LUM, NCAN, PTK2, PXN, SDC1, SDC2, SDC3, SDC4, SMC3, SRC, TLN1, TNC, TNXB, VCAN, VCL [PMID 9148935, 9169439, 11113628, 15020686].
Found in complexes with one another: ACAN, AGRN, BCAN, BGN, CAV1, CD44, COL10A1, COL11A1, COL11A2, COL12A1, COL15A1, COL16A1, COL18A1, COL19A1, COL1A1, COL1A2, COL2A1, COL3A1, COL4A1, COL4A2, COL4A3, COL4A4, COL4A5, COL4A6, COL5A1, COL5A2, COL6A1, COL6A2, COL7A1, COL8A1, COL8A2, COL9A1, COL9A2, COL9A3, DCN, ELN, FN1, FYN, GPC1, GPC4, HSPG2, ITGA1, ITGA10, ITGA11, ITGA2, ITGA2B, ITGA3, ITGA4, ITGA5, ITGA6, ITGA7, ITGA8, ITGA9, ITGAD, ITGAE, ITGAL, ITGAM, ITGAV, ITGAX, ITGB1, ITGB2, ITGB3, ITGB4, ITGB5, ITGB6, ITGB7, ITGB8, KERA, LAMB3, LAMC2, LUM, NCAN, SDC1, SDC2, SDC3, SDC4, SHC1, SMC3, TNC, TNXB, VCAN [PMID 7556090].
Found in complexes with one another: ACAN, AGRN, BCAN, BGN, CAV1, CD44, COL10A1, COL11A1, COL11A2, COL12A1, COL15A1, COL16A1, COL18A1, COL19A1, COL1A1, COL1A2, COL2A1, COL3A1, COL4A1, COL4A2, COL4A3, COL4A4, COL4A5, COL4A6, COL5A1, COL5A2, COL6A1, COL6A2, COL7A1, COL8A1, COL8A2, COL9A1, COL9A2, COL9A3, DCN, ELN, FN1, FYN, GPC1, GPC4, HSPG2, ITGA1, ITGA10, ITGA11, ITGA2, ITGA2B, ITGA3, ITGA4, ITGA5, ITGA6, ITGA7, ITGA8, ITGA9, ITGAD, ITGAE, ITGAL, ITGAM, ITGAV, ITGAX, ITGB1, ITGB2, ITGB3, ITGB4, ITGB5, ITGB6, ITGB7, ITGB8, KERA, LAMB3, LAMC2, LUM, NCAN, SDC1, SDC2, SDC3, SDC4, SHC2, SMC3, TNC, TNXB, VCAN.
Found in complexes with one another: ACAN, AGRN, BCAN, BGN, CAV1, CD44, COL10A1, COL11A1, COL11A2, COL12A1, COL15A1, COL16A1, COL18A1, COL19A1, COL1A1, COL1A2, COL2A1, COL3A1, COL4A1, COL4A2, COL4A3, COL4A4, COL4A5, COL4A6, COL5A1, COL5A2, COL6A1, COL6A2, COL7A1, COL8A1, COL8A2, COL9A1, COL9A2, COL9A3, DCN, ELN, FN1, FYN, GPC1, GPC4, HSPG2, ITGA1, ITGA10, ITGA11, ITGA2, ITGA2B, ITGA3, ITGA4, ITGA5, ITGA6, ITGA7, ITGA8, ITGA9, ITGAD, ITGAE, ITGAL, ITGAM, ITGAV, ITGAX, ITGB1, ITGB2, ITGB3, ITGB4, ITGB5, ITGB6, ITGB7, ITGB8, KERA, LAMB3, LAMC2, LUM, NCAN, SDC1, SDC2, SDC3, SDC4, SHC3, SMC3, TNC, TNXB, VCAN.
Found in complexes with one another: GRB2, PTK2, SOS1 [PMID 8112292, 9489702, 9716598, 11071869, 11377828, 11777939 and 6 more].
Found in complexes with one another: GRB2, PTK2, SOS2 [PMID 11377828, 15220003, 15689573, 16621671, 16998536, 17097148 and 1 more].
Found in complexes with one another: FYN, TLN2.
Found in complexes with one another: BCAR1, CRK [PMID 11071869, 11146654, 17038317].
Found in complexes with one another: LCK, TLN1.
Found in complexes with one another: SRC, TLN2.
Found in complexes with one another: GRB2, SHC1, SOS1 [PMID 7556090, 8112292, 9716598, 11377828, 16621671].
Found in complexes with one another: SHC1, SOS2 [PMID 11377828, 16621671].
Found in complexes with one another: GRB2, SHC2, SOS1 [PMID 11377828, 16621671].
Found in complexes with one another: SHC2, SOS2 [PMID 11377828, 16621671].
Found in complexes with one another: GRB2, SHC3, SOS1 [PMID 11377828, 16621671].
Found in complexes with one another: SHC3, SOS2 [PMID 11377828, 16621671].
Found in complexes with one another: CRK, RAPGEF1 [PMID 9546424, 9564038, 11114738].

Genes (120): ACAN, ACTB, AGRN, ARHGEF6, BCAN, BCAR1, BGN, BRAF, CAV1, CD44, CDC42, COL10A1, COL11A1, COL11A2, COL12A1, COL15A1, COL16A1, COL18A1, COL19A1, COL1A1, COL1A2, COL2A1, COL3A1, COL4A1, COL4A2, COL4A3, COL4A4, COL4A5, COL4A6, COL5A1, COL5A2, COL6A1, COL6A2, COL7A1, COL8A1, COL8A2, COL9A1, COL9A2, COL9A3, CRK, DCN, DOCK1, DOCK10, DOCK2, DOCK3, DOCK4, DOCK5, DOCK6, DOCK7, DOCK8, DOCK9, ELN, FN1, FYN, GPC1, GPC4, GRB2, HRAS, HSPG2, ITGA1, ITGA10, ITGA11, ITGA2, ITGA2B, ITGA3, ITGA4, ITGA5, ITGA6, ITGA7, ITGA8, ITGA9, ITGAD, ITGAE, ITGAL, ITGAM, ITGAV, ITGAX, ITGB1, ITGB2, ITGB3, ITGB4, ITGB5, ITGB6, ITGB7, ITGB8, KERA, KRAS, LAMB3, LAMC2, LCK, LUM, MCF2, NCAN, NRAS, PTK2, PXN, RAC1, RAF1, RAP1A, RAP1B, RAPGEF1, RHOA, SDC1, SDC2, SDC3, SDC4, SHC1, SHC2, SHC3, SMC3, SOS1, SOS2, SRC, TLN1, TLN2, TNC, TNXB, VAV1, VCAN, VCL
Small molecules (1): GTP

Pathway: Integrin signaling pathway ( Integrin signaling pathway )